PathWhiz transport with no transporter recorded (Streptomyces rubrolavendulae)

Streptomycin: Cytoplasm <= Extracellular Space (Active)